One subsystem of iYali, a genome-scale metabolic model of Yarrowia lipolytica: 13 reactions and 7 genes.

1. acid phosphatase (secreted), EC 3.1.3.2
   FMN + H2O → phosphate + riboflavin  (extracellular)
   Genes: YALI0C06930g
   Evidence: PMID 13405892
   Note: Reaction curated in iYali4.0

2. adenylate kinase, EC 2.7.4.3
   AMP + ATP ⇌ 2 ADP  (cytoplasm)
   Genes: YALI0B00704g
   Note: Reaction included due to bidirectional BLAST with S. cerevisiae gene, added by getModelFromHomology

3. adenylate kinase, EC 2.7.4.10
   AMP + ATP ⇌ 2 ADP  (mitochondrion)
   Genes: YALI0F26521g
   Note: Reaction included due to orthology and bidirectional BLAST with S. cerevisiae gene, added by getModelFromHomology

4. adenylate kinase (GTP), EC 2.7.4.10
   AMP + GTP ⇌ ADP + GDP  (mitochondrion)
   Genes: YALI0F26521g
   Note: Reaction included due to orthology and bidirectional BLAST with S. cerevisiae gene, added by getModelFromHomology

5. alkaline phosphatase (dihydroneopterin), EC 3.1.3.1, 3.1.3.54, 3.1.7.6
   7,8-dihydroneopterin 3'-triphosphate + 3 H2O → 7,8-dihydroneopterin + 2 H+ + 3 phosphate  (cytoplasm)
   Genes: YALI0F16709g
   Note: Reaction included due to orthology and bidirectional BLAST with S. cerevisiae gene, added by getModelFromHomology

6. hydroxyethylthiazole kinase, EC 2.5.1.3, 2.7.1.50
   5-(2-hydroxyethyl)-4-methylthiazole + ATP → 4-methyl-5-(2-phosphonooxyethyl)thiazole + ADP + H+  (cytoplasm)
   Genes: YALI0C15554g
   Note: Reaction included due to orthology with S. cerevisiae gene, added by getModelFromHomology

7. thiamine-phosphate diphosphorylase, EC 2.5.1.3, 2.7.1.50
   4-amino-2-methyl-5-diphosphomethylpyrimidine + 4-methyl-5-(2-phosphonooxyethyl)thiazole + H+ → diphosphate + TMP  (cytoplasm)
   Genes: YALI0C15554g
   Note: Reaction included due to orthology with S. cerevisiae gene, added by getModelFromHomology

8. hydroxymethylpyrimidine kinase (ATP), EC 2.7.1.49, 2.7.4.7
   4-amino-5-hydroxymethyl-2-methylpyrimidine + ATP → 4-amino-2-methyl-5-phosphomethylpyrimidine + ADP + H+  (cytoplasm)
   Genes: YALI0E04224g
   Note: Reaction included due to orthology with S. cerevisiae gene, added by getModelFromHomology

9. phosphomethylpyrimidine kinase, EC 2.7.1.49, 2.7.4.7
   4-amino-2-methyl-5-phosphomethylpyrimidine + ATP → 4-amino-2-methyl-5-diphosphomethylpyrimidine + ADP  (cytoplasm)
   Genes: YALI0E04224g
   Evidence: PMID 10383756
   Note: Reaction included due to orthology with S. cerevisiae gene, added by getModelFromHomology

10. thiamin diphosphatase, EC 3.1.3.2
   2 H2O + TDP → H+ + 2 phosphate + thiamine  (extracellular)
   Genes: YALI0C06930g
   Note: Reaction curated in iYali4.0

11. thiamin phosphatase, EC 3.1.3.2
   H2O + TMP → phosphate + thiamine  (extracellular)
   Genes: YALI0C06930g
   Note: Reaction curated in iYali4.0

12. thiamine diphosphokinase, EC 2.7.6.2
   ATP + thiamine → AMP + H+ + TDP  (cytoplasm)
   Genes: YALI0E21351g
   Note: Reaction included due to orthology with S. cerevisiae gene, added by getModelFromHomology

13. thiamine-diphosphate kinase, EC 2.7.6.2
   ATP + TDP → ADP + TTP  (cytoplasm)
   Genes: YALI0E21351g
   Note: Reaction included due to orthology with S. cerevisiae gene, added by getModelFromHomology

Subsystem: Thiamine metabolism